Automatic matches of the figure's words to Homo sapiens gene names (unchecked): GRB2, STAT3, EGFR

Caption: TMEM16A regulates EMT and cancer cell migration and metastasis. 2.1 TMEM16A binds to ezrin-radixin-moesin and regulates the cancer cell EMT; 2.2 TMEM16A activates the intracellular pathway to regulate the expression of Desmosomes, N-cadherin and E-cadherin in the cell, which is essential for cancer cell migration and metastasis; 2.3 By enhancing the expression of RhoA oncogene, TMEM16A causes the dissolution of cell junctions and finally promotes the migration and metastasis of cancer cells.
Paper: The Prognostic Value and Mechanisms of TMEM16A in Human Cancer. Wenjian Chen, et al. Front Mol Biosci. 2021;8:542156. PMC7930745, F2
Pathway figure: TMEM16A regulates EMT and cancer cell migration and metastasis
